EC 1.14.14.104: vinorine hydroxylase

Reaction catalysed:
- vinorine + reduced [NADPH--hemoprotein reductase] + O2 = vomilenine + oxidized [NADPH--hemoprotein reductase] + H2O + H(+)
Comments:
- A cytochrome P450 (heme-thiolate) protein from the plant Rauvolfia serpentina.
- Forms a stage in the biosynthesis of the indole alkaloid ajmaline.
- Formerly EC 1.14.13.75.
Class: Oxidoreductases (EC 1.-.-.-) > Acting on paired donors, with incorporation or reduction of molecular oxygen. The oxygen incorporated need not be derived from O2 (EC 1.14.-.-) > With reduced flavin or flavoprotein as one donor, and incorporation of one atom of oxygen (EC 1.14.14.-)
Rhea reactions: vinorine + reduced [NADPH--hemoprotein reductase] + O2 = vomilenine + oxidized [NADPH--hemoprotein reductase] + H2O + H(+) (RHEA:17257)
Cofactors recorded on its proteins: heme (1)
Pathways recorded on its proteins:
- Alkaloid biosynthesis; ajmaline biosynthesis (1)

Swiss-Prot proteins (1 in 1 organisms):
- Rauvolfia serpentina (Serpentine wood) (Ophioxylon serpentinum): VH (A0A218NGS0)
